A biochemical reaction

[Equation]
L-threo-7,8-Dihydrobiopterin + NADP+ <=> Sepiapterin + NADPH + H+

[Compounds]
- NADPH (C00005, C21H30N7O17P3)
- NADP+ (C00006, C21H29N7O17P3)
- H+ (C00080, H)
- Sepiapterin (C00835, C9H11N5O3)
- L-threo-7,8-Dihydrobiopterin (C20263, C9H13N5O3)

[Substrate-product pairs]
- NADPH / NADP+ (RC00001)
- Sepiapterin / L-threo-7,8-Dihydrobiopterin (RC00823)

The reaction described above: L-threo-7,8-dihydrobiopterin:NADP+ oxidoreductase
KEGG reaction R09989

[Enzymes]
- sepiapterin reductase (L-threo-7,8-dihydrobiopterin-forming) (EC 1.1.1.325)

[Orthologs]
- sepiapterin reductase (spr1, K17745)

[Cross-references]
- RHEA: 32622
